Pathway figure: Proteome analysis of Phytomonas serpens, a phytoparasite of medical interest
Paper: Proteome analysis of Phytomonas serpens, a phytoparasite of medical interest. Agenor de Castro Moreira dos Santos Júnior, et al. PLoS One. 2018;13(10):e0204818. PMC6179244, F5
Candidate Homo sapiens genes, from OCR of the figure and alias matching: PAEP, WDTC1, RASA1

Caption: Dashed boxes show enzymes found in the present P. serpens proteome analysis but not in Phytomonas sp EM1 and HART1 genome []. Dashed arrows correspond to enzymes found in Phytomonas sp EM1 and HART1 genome but not in the present work. Solid arrows represent enzymes found in P. serpens proteome and in Phytomonas sp EM1 and HART1 genome. Enzymes: 1, hexokinase; 2, glucose-6-phosphate isomerase; 3, 6-phosphofructokinase; 4, fructose-bisphosphate aldolase; 5, triosephosphate isomerase; 6, glyceraldehyde-3-phosphate dehydrogenase; 7, phosphoglycerate kinase; 8, glycerol-3-phosphate dehydrogenase; 9, glycerol kinase; 10, mannose-6-phosphate isomerase; 11, phosphomannomutase; 12, mannose-1-phosphate guanyltransferase, 13, phosphoglycerate mutase; 14, enolase; 15, pyruvate kinase; 16, phosphoenolpyruvate carboxykinase; 17, malate dehydrogenase; 18, fumarate hydratase; 19, NADH-dependent fumarate reductase; 20, malic enzyme; 21, alanine aminotransferase; 22, aspartate aminotransferase; 23, pyruvate phosphate dikinase; 24, citrate synthase; 25, isocitrate dehydrogenase; 26, 2-oxoglutarate dehydrogenase; 27, succinate-CoA ligase; 28, succinate dehydrogenase; 29, acetate: succinate CoA transferase, 30, pyruvate dehydrogenase; 31, citrate lyase; 32, acetyl-CoA synthetase; 33, amino acid oxidation pathway; 34, ribokinase; 35, glucosamine-6-phosphate deaminase; 36, glucoamylase; 37, invertase; 38, pyruvate descarboxylase, 39, alcohol dehydrogenase, 40. isocitrate dehydrogenase.
